p53*/MDM2 (MDM2:p53*)
Signalling relations curated in SPIKE. Organism: Homo sapiens.
Generated from Curie s1127. Matched to complex s731 MDM2:p53*

Complex with members: MDM2, TP53
Upstream: AKT1 activates (+) p53*/MDM2. Notes by CellDesigner

Phosphorylations on p53 prevent its binding to MDM2.
PMID: 15140942
MDM2 phosphorylation by AKT favors the binding of MDM2 to p53 and its following degradation.
PMID: 15574337
CDTYPE:HETERODIMER_ASSOCIATIONGenerated from Curie catalysis re157_c_s418 and reaction () [Chaussepied 2004, PMID 15574337] [Calzone 2008, PMID 18319725]